LAG1, sphingosine N-acyltransferase LAG1 (Saccharomyces cerevisiae S288c)
============================================================

Lipid-related gene in the LIPID MAPS Proteome Database (LMP006940). Gene ID 856386. UniProt P38703.

Synonyms: -
EC Number: 2.3.1.24
Catalytic Activity: Acyl-CoA + sphingosine = CoA + N- acylsphingosine.
Function: Component of the ceramide synthase complex required for C26-CoA-dependent ceramide synthesis. Redundant with LAC1. Facilitates ER-to-Golgi transport of GPI-anchored proteins. Involved in the aging process. Deletion of LAG1 results in a pronounced increase (approximately 50%) in mean and in maximum life span. {ECO:0000269 PubMed:10198056, ECO:0000269 PubMed:11387200, ECO:0000269 PubMed:11694577, ECO:0000269 PubMed:15236759, ECO:0000269 PubMed:15692566}.
Induction: Expression is controlled by CBF1
Induction: Expression is controlled by CBF1. {ECO:0000269 PubMed:15302821}.
Similarity: Belongs to the sphingosine N-acyltransferase family
Similarity: Belongs to the sphingosine N-acyltransferase family. {ECO:0000305}.
Similarity: Contains 1 TLC (TRAM/LAG1/CLN8) domain
Similarity: Contains 1 TLC (TRAM/LAG1/CLN8) domain. {ECO:0000255 PROSITE-ProRule:PRU00205}.
Subcellular Location: Endoplasmic reticulum membrane {ECO:0000250}; Multi-pass membrane protein .
Subcellular Location: Endoplasmic reticulum membrane {ECO:0000250}; Multi-pass membrane protein {ECO:0000250}.
KEGG pathways: Metabolic pathways; Sphingolipid metabolism
BioCyc pathways: sphingolipid biosynthesis; sphingolipid biosynthesis (yeast)
Reactome pathways: Metabolism; Metabolism of lipids and lipoproteins; Sphingolipid de novo biosynthesis; Sphingolipid metabolism
GO function: sphingosine N-acyltransferase activity (IDA)
GO process: ceramide biosynthetic process (IDA); replicative cell aging (IMP)
GO component: acyl-CoA ceramide synthase complex (IDA); endoplasmic reticulum (IEA); integral component of membrane (IEA)
Domains: Longevity assurance, LAG1/LAC1; TRAM/LAG1/CLN8 homology domain; TRAM1